Cox6c (MGI:MGI:104614)
Organism: Mus musculus
Type: Gene Ontology causal activity model

Annotated activities:
- Cox6c has no recorded biological process [no data found: GO_REF:0000015]
- Cox6c has no recorded molecular function [no data found: GO_REF:0000015]
Other statements:
- Cox6c (located in mitochondrial inner membrane) [high throughput direct assay: PMID 12865426]
- Cox6c (located in mitochondrion (part of brain)) [high throughput direct assay: PMID 14651853]
- Cox6c (located in mitochondrion (part of heart)) [high throughput direct assay: PMID 14651853]
- Cox6c (located in mitochondrion (part of liver)) [high throughput direct assay: PMID 14651853]
- Cox6c (located in mitochondrion (part of metanephros)) [high throughput direct assay: PMID 14651853]
- Cox6c (located in mitochondrion) [high throughput direct assay: PMID 18614015]